MNXR154108: Oxidation of simvastatin to 6-exomethylene lactone form

Reaction: H(+) (MNXM1) + simvastatin (MNXM21753) + O2 (MNXM735438) + NADPH (MNXM738702) = NADP(+) (MNXM5) + 6'-exomethylene-simvastatin-lactone form (MNXM744471) + 2 H2O (WATER)
Mass and charge balanced.
Compounds:
- H(+) (MNXM1; mnx:PROTON), H, charge 1, SMILES [H+]
- simvastatin (MNXM21753; chebi:9150), C25H38O5, charge 0, SMILES CCC(C)(C)C(=O)O[C@H]1C[C@@H](C)C=C2C=C[C@H](C)[C@H](CC[C@@H]3C[C@@H](O)CC(=O)O3)[C@H]21
- O2 (MNXM735438; chebi:15379), O2, charge 0, SMILES O=O
- NADPH (MNXM738702; chebi:57783), C21H26N7O17P3, charge -4, SMILES NC(=O)C1=CN([C@@H]2O[C@H](COP(=O)([O-])OP(=O)([O-])OC[C@H]3O[C@@H](N4C=NC5=C4N=CN=C5N)[C@H](OP(=O)([O-])[O-])[C@@H]3O)[C@@H](O)[C@H]2O)C=CC1
- NADP(+) (MNXM5; chebi:58349), C21H25N7O17P3, charge -3, SMILES NC(=O)C1=CC=C[N+]([C@@H]2O[C@H](COP(=O)([O-])OP(=O)([O-])OC[C@H]3O[C@@H](N4C=NC5=C4N=CN=C5N)[C@H](OP(=O)([O-])[O-])[C@@H]3O)[C@@H](O)[C@H]2O)=C1
- 6'-exomethylene-simvastatin-lactone form (MNXM744471; biggM:6msmv), C25H36O5, charge 0, SMILES C=C1C=C2C=CC(C)C(CCC3CC(O)CC(=O)O3)C2C(OC(=O)C(C)(C)CC)C1
- H2O (WATER; mnx:WATER), H2O, charge 0, SMILES [H]O[H]

The same reaction in each source database:
- BiGG 6MSMVhep (Oxidation of simvastatin to 6-exomethylene lactone form): 2 H2O H2O + Nicotinamide adenine dinucleotide phosphate + 6'-exomethylene-simvastatin-lactone form = H+ + Nicotinamide adenine dinucleotide phosphate - reduced + O2 O2 + Simvastatin lactone form
- VMH 6MSMVhep: O2 + h + Nicotinamide adenine dinucleotide phosphate - reduced + simvastatin lactone form => 2 Water + Nicotinamide adenine dinucleotide phosphate + 6-exomethylene-simvastatin-lactone form
